PDK2 (pyruvate dehydrogenase kinase, isozyme 2)
Signalling relations curated in SPIKE. Organism: Homo sapiens.

- Downstream: PDK2 activates (+) AKT3 by phosphorylation [Hodgkinson 2002, PMID 12162751]
- Downstream: PDK2 activates (+) AKT1 by phosphorylation [Hennessy 2005, PMID 16341064] [Gold 1999, PMID 10438924]
- Interacts with: HIC2 (IP) [PMID 16169070]; ISOC2 (IP) [PMID 16169070]; DLAT (IP) [PMID 16189514]; PDK1 (IP) [PMID 16189514]; PDHX (IP) [PMID 16189514]; HTT (IP) [PMID 16169070]